A mathematical model (Homo sapiens)

Compartments: serum (size 1) BTO:0001239; liver (size 1) BTO:0000759; gut (size 1); peripheral (size 1) GO:0005615

Species
- IL6 [serum]: symbol mwf626e95e_543f_41e4_aad4_c6bf60ab345b; initial 0.000435629; UniProt P05231 IL6
- sgp130 [serum]: symbol mwbbbce920_e8dd_4320_9386_fc94bfb2fc99; initial 3.9; PR:000001868
- sR_IL6_sgp130 [serum]: symbol mw810ff751_fa4e_4143_bd50_169b3e325e1e; initial 0.0874061; UniProt P08887 IL6R; UniProt P05231 IL6; PR:000001868
- CRP [serum]: symbol mw114aa90f_5f5b_4fe8_9406_361c8489b6a1; initial 221.064; UniProt P02741 CRP
- sR [serum]: symbol mw30ae63db_6cd3_4b6f_93ad_3350cd360bcc; initial 4.25351; UniProt P08887 IL6R
- sR_IL6 [serum]: symbol mw03db56ac_8dc6_4931_ae82_fef706d2ee3d; initial 0.00109424; UniProt P08887 IL6R; UniProt P05231 IL6
- sgpFc [serum]: symbol mwf345ed7a_0622_403c_b816_c8749a2c9ded; initial -1.22575e-26; FMA:62871
- sR_IL6_sgpFc [serum]: symbol mwa2d8dd1c_bb9a_4552_8738_e24671651c1d; initial -2.29474e-28; UniProt P08887 IL6R; UniProt P05231 IL6; FMA:62871
- gp130 [liver]: symbol mw80848184_e2dd_47ce_86d7_7a21479342bd; initial 0.388959; PR:000001868
- R_IL6_gp130 [liver]: symbol mwd2d9d93a_3bd1_4f17_bac1_baba9ef2d55a; initial 6.59936e-05; UniProt P08887 IL6R; UniProt P05231 IL6; PR:000001868
- sR_IL6 [liver]: symbol mw4638f126_8cb8_4021_ab41_6ae195743ba0; initial 0.000976165; UniProt P08887 IL6R; UniProt P05231 IL6
- R: symbol mw10315fa3_6f13_4618_bda8_a8694bd3c374; in liver; initial 0.438236; UniProt P08887 IL6R. nM 4500 copies per cell on rat hepatocytes. Assuming same volume as HepG2 (2.8pL) gives 0.27 nM concentration.
- IL6 [liver]: symbol mw0adf3eb4_a196_4c48_b10d_4e9e9faaf9e1; initial 0.000725666; UniProt P05231 IL6
- R_IL6: symbol mw7d86cc23_a1af_44c3_bdb9_71e9b1bb2a83; in liver; initial 1.60037e-05; UniProt P08887 IL6R; UniProt P05231 IL6
- Ractive [liver]: symbol mw0eb6c959_d408_45a0_a450_928b8c5876bb; initial 0.765416; UniProt P08887 IL6R; UniProt P05231 IL6; PR:000001868
- STAT3 [liver]: symbol mw42054cd7_17af_46da_970c_7f99151906ad; initial 0.777537; PR:000002089
- pSTAT3 [liver]: symbol mw39c2e431_fdc3_4964_be29_6ca856620b1b; initial 9.22246; PR:000002089
- CRP [liver]: symbol mwd5313618_89eb_4c8c_bc82_66f10f966349; initial 158.326; fixed; UniProt P02741 CRP
- sR [liver]: symbol mw2e464cf3_a09c_4b7c_9f3c_06720016a48e; initial 6.08705; UniProt P08887 IL6R
- CRPExtracellular: symbol mw36ea78c1_ed71_4def_96d3_857a442d7195; in liver; initial 409.775; UniProt P02741 CRP
- sgp130 [liver]: symbol mw147d30ec_478e_4090_b496_128a131d29eb; initial 5.5897; PR:000001868
- sR_IL6_sgp130 [liver]: symbol mwab41493c_6349_45f1_a226_3030cfed0e06; initial 0.116344; UniProt P05231 IL6; UniProt P08887 IL6R; PR:000001868
- sR_IL6_sgpFc [liver]: symbol mw1d9426a3_e1e9_49e0_ad77_eb6833be398a; initial -1.68121e-27; UniProt P08887 IL6R; UniProt P05231 IL6; FMA:62871
- sgpFc [liver]: symbol mw3667a5e1_02c9_44a0_acb4_b0431faa822d; initial -6.9792e-26; FMA:62871
- sR_IL6 [gut]: symbol mw7becb5fe_8da8_4285_a821_0d77ad811b62; initial 0.00130682; UniProt P05231 IL6; UniProt P08887 IL6R
- gp130 [gut]: symbol mw8c9107e6_f51d_442d_b2dc_2bfdbb8482ca; initial 0.374963; PR:000001868
- R_IL6_gp130 [gut]: symbol mw824bc3d4_1ac3_4912_9b51_8f14ff1c96b9; initial 8.4489e-05; UniProt P05231 IL6; UniProt P08887 IL6R; PR:000001868
- Ractive [gut]: symbol mw6cce2109_0e32_4dd9_98ec_41173e8ef07d; initial 0.980273; UniProt P05231 IL6; UniProt P08887 IL6R; PR:000001868
- STAT3 [gut]: symbol mw2b255f94_8018_4b99_bde8_918eeac45446; initial 0.610636; PR:000002089
- pSTAT3 [gut]: symbol mw48867e93_f170_44e8_ac7a_185b23e1bf3b; initial 9.38936; PR:000002089
- geneProduct: symbol mw0083d743_836f_4238_a17f_4602193d5bc0; in gut; initial 159.804; fixed
- sR [gut]: symbol mwd31f52cc_04e7_40e0_885f_c7b2d9e62215; initial 6.06411; UniProt P08887 IL6R
- IL6 [gut]: symbol mw2c9b0499_3325_4394_8af3_bbf653a944a0; initial 0.0093482; UniProt P05231 IL6
- sgp130 [gut]: symbol mwd65b5b39_dc1b_4e77_a999_67277a880e5e; initial 5.56974; PR:000001868
- sR_IL6_sgp130 [gut]: symbol mw6335d5d7_c7b0_4bc0_b883_f7ee4915c2c3; initial 0.136304; UniProt P08887 IL6R; UniProt P05231 IL6; PR:000001868
- sgpFc [gut]: symbol mwf7796221_1fea_4274_a93e_c00adbf5778c; initial -5.46279e-28; FMA:62871
- sR_IL6_sgpFc [gut]: symbol mw2f3d48e0_c9c4_4a0e_aca3_9241eb573296; initial 5.32537e-28; UniProt P08887 IL6R; UniProt P05231 IL6; FMA:62871
- sgpFc [peripheral]: symbol mwbc2f5464_81e5_43fd_8b39_f5a2756af72f; initial -6.85083e-27; FMA:62871
- CRP Suppression (%): symbol species_1; in serum; initial 0; fixed; UniProt P02741 CRP

Reactions
1. reaction_1: sR [serum] + IL6 [serum] <=> sR_IL6 [serum]
   modifiers: sR_IL6 [serum], sR [serum], IL6 [serum]
   rate = mw53ffe9e6_beef_45c4_90a5_a79197ed506e * function_1(kRLOff, kRLOn, mw03db56ac_8dc6_4931_ae82_fef706d2ee3d, mw30ae63db_6cd3_4b6f_93ad_3350cd360bcc, mw53ffe9e6_beef_45c4_90a5_a79197ed506e, mwf626e95e_543f_41e4_aad4_c6bf60ab345b)
2. reaction_2: sR_IL6 [serum] + sgp130 [serum] <=> sR_IL6_sgp130 [serum]
   modifiers: sR_IL6 [serum], sR_IL6_sgp130 [serum], sgp130 [serum]
   rate = mw53ffe9e6_beef_45c4_90a5_a79197ed506e * function_2(kgp130Off, kgp130On, mw03db56ac_8dc6_4931_ae82_fef706d2ee3d, mw53ffe9e6_beef_45c4_90a5_a79197ed506e, mw810ff751_fa4e_4143_bd50_169b3e325e1e, mwbbbce920_e8dd_4320_9386_fc94bfb2fc99)
3. reaction_3: (nothing) => IL6 [serum]
   rate = mw53ffe9e6_beef_45c4_90a5_a79197ed506e * function_3(kIL6Synth, mw53ffe9e6_beef_45c4_90a5_a79197ed506e)
4. reaction_4: IL6 [serum] => (nothing)
   modifier: IL6 [serum]
   rate = mw53ffe9e6_beef_45c4_90a5_a79197ed506e * function_4(kIL6Decay, mw53ffe9e6_beef_45c4_90a5_a79197ed506e, mwf626e95e_543f_41e4_aad4_c6bf60ab345b)
5. reaction_5: CRP [serum] => (nothing)
   modifier: CRP [serum]
   rate = mw53ffe9e6_beef_45c4_90a5_a79197ed506e * function_5(kCRPDecay, mw114aa90f_5f5b_4fe8_9406_361c8489b6a1, mw53ffe9e6_beef_45c4_90a5_a79197ed506e)
6. reaction_6: sR_IL6 [liver] + gp130 [liver] <=> R_IL6_gp130 [liver]
   modifiers: sR_IL6 [liver], gp130 [liver], R_IL6_gp130 [liver]
   rate = mw88ca8d9a_f5cf_41bf_9d9d_fc48f6e1a19e * function_6(kgp130Off, kgp130On, mw4638f126_8cb8_4021_ab41_6ae195743ba0, mw80848184_e2dd_47ce_86d7_7a21479342bd, mw88ca8d9a_f5cf_41bf_9d9d_fc48f6e1a19e, mwd2d9d93a_3bd1_4f17_bac1_baba9ef2d55a)
7. reaction_7: R + IL6 [liver] <=> R_IL6
   modifiers: IL6 [liver], R, R_IL6
   rate = mw88ca8d9a_f5cf_41bf_9d9d_fc48f6e1a19e * function_7(kRLOff, kRLOn, mw0adf3eb4_a196_4c48_b10d_4e9e9faaf9e1, mw10315fa3_6f13_4618_bda8_a8694bd3c374, mw7d86cc23_a1af_44c3_bdb9_71e9b1bb2a83, mw88ca8d9a_f5cf_41bf_9d9d_fc48f6e1a19e)
8. reaction_8: R_IL6 + gp130 [liver] <=> R_IL6_gp130 [liver]
   modifiers: R_IL6, gp130 [liver], R_IL6_gp130 [liver]
   rate = mw88ca8d9a_f5cf_41bf_9d9d_fc48f6e1a19e * function_8(kgp130Off, kgp130On, mw7d86cc23_a1af_44c3_bdb9_71e9b1bb2a83, mw80848184_e2dd_47ce_86d7_7a21479342bd, mw88ca8d9a_f5cf_41bf_9d9d_fc48f6e1a19e, mwd2d9d93a_3bd1_4f17_bac1_baba9ef2d55a)
9. reaction_16: R_IL6_gp130 [liver] => Ractive [liver]
   modifier: R_IL6_gp130 [liver]
   rate = mw88ca8d9a_f5cf_41bf_9d9d_fc48f6e1a19e * function_9(kRAct, mw88ca8d9a_f5cf_41bf_9d9d_fc48f6e1a19e, mwd2d9d93a_3bd1_4f17_bac1_baba9ef2d55a)
10. reaction_9: STAT3 [liver] + Ractive [liver] => pSTAT3 [liver] + Ractive [liver]
   modifiers: Ractive [liver], STAT3 [liver]
   rate = mw88ca8d9a_f5cf_41bf_9d9d_fc48f6e1a19e * function_10(mw0eb6c959_d408_45a0_a450_928b8c5876bb, mw42054cd7_17af_46da_970c_7f99151906ad, mw88ca8d9a_f5cf_41bf_9d9d_fc48f6e1a19e, mw9442cd0e_4d7c_4ba6_a695_f84919bdf569, mwe8fc1900_f07d_468b_b5c8_15400a583c3d)
11. reaction_10: pSTAT3 [liver] => STAT3 [liver]
   modifier: pSTAT3 [liver]
   rate = mw88ca8d9a_f5cf_41bf_9d9d_fc48f6e1a19e * function_11(mw39c2e431_fdc3_4964_be29_6ca856620b1b, mw88ca8d9a_f5cf_41bf_9d9d_fc48f6e1a19e, mwd36b0261_2480_4cab_9222_2cf8fb0e65dc, mwfd291862_195f_4979_94b5_b4e5ae1b7d52)
12. reaction_15: R => (nothing)
   modifier: R
   rate = mw88ca8d9a_f5cf_41bf_9d9d_fc48f6e1a19e * function_12(kRdeg, mw10315fa3_6f13_4618_bda8_a8694bd3c374, mw88ca8d9a_f5cf_41bf_9d9d_fc48f6e1a19e)
13. reaction_11: R_IL6 => (nothing)
   modifier: R_IL6
   rate = mw88ca8d9a_f5cf_41bf_9d9d_fc48f6e1a19e * function_13(kRint, mw7d86cc23_a1af_44c3_bdb9_71e9b1bb2a83, mw88ca8d9a_f5cf_41bf_9d9d_fc48f6e1a19e)
14. reaction_12: R_IL6_gp130 [liver] => (nothing)
   modifier: R_IL6_gp130 [liver]
   rate = mw88ca8d9a_f5cf_41bf_9d9d_fc48f6e1a19e * function_14(kRint, mw88ca8d9a_f5cf_41bf_9d9d_fc48f6e1a19e, mwd2d9d93a_3bd1_4f17_bac1_baba9ef2d55a)
15. reaction_13: Ractive [liver] => (nothing)
   modifier: Ractive [liver]
   rate = mw88ca8d9a_f5cf_41bf_9d9d_fc48f6e1a19e * function_15(mw0eb6c959_d408_45a0_a450_928b8c5876bb, mw88ca8d9a_f5cf_41bf_9d9d_fc48f6e1a19e, mwf44f7f27_5bb1_4c7f_8964_560fa5e1743a)
16. reaction_14: (nothing) => R
   rate = mw88ca8d9a_f5cf_41bf_9d9d_fc48f6e1a19e * function_16(kRsynth, mw88ca8d9a_f5cf_41bf_9d9d_fc48f6e1a19e)
17. reaction_41: sR_IL6 [gut] + gp130 [gut] <=> R_IL6_gp130 [gut]
   modifiers: sR_IL6 [gut], R_IL6_gp130 [gut], gp130 [gut]
   rate = mwe9501423_9fb4_494b_b5b6_288f3fcb17b5 * function_17(kgp130Off, kgp130On, mw7becb5fe_8da8_4285_a821_0d77ad811b62, mw824bc3d4_1ac3_4912_9b51_8f14ff1c96b9, mw8c9107e6_f51d_442d_b2dc_2bfdbb8482ca, mwe9501423_9fb4_494b_b5b6_288f3fcb17b5)
18. reaction_46: R_IL6_gp130 [gut] => Ractive [gut]
   modifier: R_IL6_gp130 [gut]
   rate = mwe9501423_9fb4_494b_b5b6_288f3fcb17b5 * function_18(kRAct, mw824bc3d4_1ac3_4912_9b51_8f14ff1c96b9, mwe9501423_9fb4_494b_b5b6_288f3fcb17b5)
19. reaction_42: STAT3 [gut] + Ractive [gut] => pSTAT3 [gut] + Ractive [gut]
   modifiers: STAT3 [gut], Ractive [gut]
   rate = mwe9501423_9fb4_494b_b5b6_288f3fcb17b5 * function_19(mw2b255f94_8018_4b99_bde8_918eeac45446, mw6cce2109_0e32_4dd9_98ec_41173e8ef07d, mw9442cd0e_4d7c_4ba6_a695_f84919bdf569, mwe8fc1900_f07d_468b_b5c8_15400a583c3d, mwe9501423_9fb4_494b_b5b6_288f3fcb17b5)
20. reaction_43: pSTAT3 [gut] => STAT3 [gut]
   modifier: pSTAT3 [gut]
   rate = mwe9501423_9fb4_494b_b5b6_288f3fcb17b5 * function_20(mw48867e93_f170_44e8_ac7a_185b23e1bf3b, mwd36b0261_2480_4cab_9222_2cf8fb0e65dc, mwe9501423_9fb4_494b_b5b6_288f3fcb17b5, mwfd291862_195f_4979_94b5_b4e5ae1b7d52)
21. reaction_44: R_IL6_gp130 [gut] => (nothing)
   modifier: R_IL6_gp130 [gut]
   rate = mwe9501423_9fb4_494b_b5b6_288f3fcb17b5 * function_21(kRint, mw824bc3d4_1ac3_4912_9b51_8f14ff1c96b9, mwe9501423_9fb4_494b_b5b6_288f3fcb17b5)
22. reaction_45: Ractive [gut] => (nothing)
   modifier: Ractive [gut]
   rate = mwe9501423_9fb4_494b_b5b6_288f3fcb17b5 * function_22(mw6cce2109_0e32_4dd9_98ec_41173e8ef07d, mwe9501423_9fb4_494b_b5b6_288f3fcb17b5, mwf44f7f27_5bb1_4c7f_8964_560fa5e1743a)
23. mwb675e13a_26c0_4b18_a8c3_0f5a62090ba4: Ractive [liver] => R_IL6_gp130 [liver]
   modifier: Ractive [liver]
   rate = mw88ca8d9a_f5cf_41bf_9d9d_fc48f6e1a19e * function_23(mw0eb6c959_d408_45a0_a450_928b8c5876bb, mw1667a8e0_9d20_4e59_ba51_596148aba787, mw88ca8d9a_f5cf_41bf_9d9d_fc48f6e1a19e, mwfcf06900_5f2f_4bb3_bb1f_12023612b8a8)
24. mw64df7c9e_35da_4c7f_be56_c5dabfb060b6: Ractive [gut] => R_IL6_gp130 [gut]
   modifier: Ractive [gut]
   rate = mwe9501423_9fb4_494b_b5b6_288f3fcb17b5 * function_24(mw1667a8e0_9d20_4e59_ba51_596148aba787, mw6cce2109_0e32_4dd9_98ec_41173e8ef07d, mwe9501423_9fb4_494b_b5b6_288f3fcb17b5, mwfcf06900_5f2f_4bb3_bb1f_12023612b8a8)
25. mw391f3b8e_5649_4851_b2e2_782cb3e015b6: (nothing) => gp130 [liver]
   rate = mw88ca8d9a_f5cf_41bf_9d9d_fc48f6e1a19e * function_25(kRsynth, mw88ca8d9a_f5cf_41bf_9d9d_fc48f6e1a19e)
26. mw4a00a3a4_778f_4952_8100_2dc3cc2b7046: gp130 [liver] => (nothing)
   modifier: gp130 [liver]
   rate = mw88ca8d9a_f5cf_41bf_9d9d_fc48f6e1a19e * function_26(kRdeg, mw80848184_e2dd_47ce_86d7_7a21479342bd, mw88ca8d9a_f5cf_41bf_9d9d_fc48f6e1a19e)
27. mw6db30657_4e56_4c3a_8575_9c67393dde4f: (nothing) => gp130 [gut]
   rate = mwe9501423_9fb4_494b_b5b6_288f3fcb17b5 * function_27(kRsynth, mwe9501423_9fb4_494b_b5b6_288f3fcb17b5)
28. mw6f470e13_f0e4_4294_83d8_59dd5670d10c: gp130 [gut] => (nothing)
   modifier: gp130 [gut]
   rate = mwe9501423_9fb4_494b_b5b6_288f3fcb17b5 * function_28(kRdeg, mw8c9107e6_f51d_442d_b2dc_2bfdbb8482ca, mwe9501423_9fb4_494b_b5b6_288f3fcb17b5)
29. mwfb35eca9_7afc_4ba8_a46c_738cab57eb9f: sR [serum] <=> sR [gut]
   modifiers: sR [serum], sR [gut]
   rate = mwc67e1333_079a_4bea_9b4f_0a1b15ddd7bb * mw30ae63db_6cd3_4b6f_93ad_3350cd360bcc - mwce10678d_8197_408c_ad47_1daec8104cd8 * mwd31f52cc_04e7_40e0_885f_c7b2d9e62215
30. mw61d2af92_6da5_41ce_b90e_aa6f430e6ba1: IL6 [serum] <=> IL6 [gut]
   modifiers: IL6 [serum], IL6 [gut]
   rate = mwc67e1333_079a_4bea_9b4f_0a1b15ddd7bb * mwf626e95e_543f_41e4_aad4_c6bf60ab345b - mwce10678d_8197_408c_ad47_1daec8104cd8 * mw2c9b0499_3325_4394_8af3_bbf653a944a0
31. mw4c099d5c_200f_474e_8ec1_59e9223a8afd: sR [gut] + IL6 [gut] <=> sR_IL6 [gut]
   modifiers: IL6 [gut], sR_IL6 [gut], sR [gut]
   rate = mwe9501423_9fb4_494b_b5b6_288f3fcb17b5 * function_29(kRLOff, kRLOn, mw2c9b0499_3325_4394_8af3_bbf653a944a0, mw7becb5fe_8da8_4285_a821_0d77ad811b62, mwd31f52cc_04e7_40e0_885f_c7b2d9e62215, mwe9501423_9fb4_494b_b5b6_288f3fcb17b5)
32. mwbe8567ce_3349_4442_8b12_53cd9bc168e7: sR_IL6 [serum] <=> sR_IL6 [gut]
   modifiers: sR_IL6 [serum], sR_IL6 [gut]
   rate = mwc67e1333_079a_4bea_9b4f_0a1b15ddd7bb * mw03db56ac_8dc6_4931_ae82_fef706d2ee3d - mwce10678d_8197_408c_ad47_1daec8104cd8 * mw7becb5fe_8da8_4285_a821_0d77ad811b62
33. mw12a9fa7e_a273_4c1e_b970_ed33f3a9a705: sR [serum] <=> sR [liver]
   modifiers: sR [serum], sR [liver]
   rate = mwc67e1333_079a_4bea_9b4f_0a1b15ddd7bb * mw30ae63db_6cd3_4b6f_93ad_3350cd360bcc - mwce10678d_8197_408c_ad47_1daec8104cd8 * mw2e464cf3_a09c_4b7c_9f3c_06720016a48e
34. mw1046000b_e1e8_4f6f_82a1_532d2aa793bb: IL6 [serum] <=> IL6 [liver]
   modifiers: IL6 [serum], IL6 [liver]
   rate = mwc67e1333_079a_4bea_9b4f_0a1b15ddd7bb * mwf626e95e_543f_41e4_aad4_c6bf60ab345b - mwce10678d_8197_408c_ad47_1daec8104cd8 * mw0adf3eb4_a196_4c48_b10d_4e9e9faaf9e1
35. mw8e8b65a8_6830_4091_9a40_19645e8fe554: sR_IL6 [serum] <=> sR_IL6 [liver]
   modifiers: sR_IL6 [serum], sR_IL6 [liver]
   rate = mwc67e1333_079a_4bea_9b4f_0a1b15ddd7bb * mw03db56ac_8dc6_4931_ae82_fef706d2ee3d - mwce10678d_8197_408c_ad47_1daec8104cd8 * mw4638f126_8cb8_4021_ab41_6ae195743ba0
36. mwa812f08f_1035_42bd_82d2_72d691308f88: sR [liver] + IL6 [liver] <=> sR_IL6 [liver]
   modifiers: IL6 [liver], sR [liver], sR_IL6 [liver]
   rate = mw88ca8d9a_f5cf_41bf_9d9d_fc48f6e1a19e * function_30(kRLOff, kRLOn, mw0adf3eb4_a196_4c48_b10d_4e9e9faaf9e1, mw2e464cf3_a09c_4b7c_9f3c_06720016a48e, mw4638f126_8cb8_4021_ab41_6ae195743ba0, mw88ca8d9a_f5cf_41bf_9d9d_fc48f6e1a19e)
37. mwab0012ac_e5f2_4904_9893_820fd210402e: CRP [liver] => CRPExtracellular
   modifier: CRP [liver]
   rate = mw88ca8d9a_f5cf_41bf_9d9d_fc48f6e1a19e * function_31(mw862f1480_c60c_4863_a565_b2c1c77e238e, mw88ca8d9a_f5cf_41bf_9d9d_fc48f6e1a19e, mwd5313618_89eb_4c8c_bc82_66f10f966349)
38. mwcdc24bd4_d9e4_47fe_8300_d222d853111c: CRP [serum] <=> CRPExtracellular
   modifiers: CRP [serum], CRPExtracellular
   rate = mwc67e1333_079a_4bea_9b4f_0a1b15ddd7bb * mw114aa90f_5f5b_4fe8_9406_361c8489b6a1 - mwce10678d_8197_408c_ad47_1daec8104cd8 * mw36ea78c1_ed71_4def_96d3_857a442d7195
39. mwff2ebcf1_dcf1_47b9_9cac_7306fc6f7f76: (nothing) => CRP [serum]
   rate = mw53ffe9e6_beef_45c4_90a5_a79197ed506e * function_32(mw53ffe9e6_beef_45c4_90a5_a79197ed506e, mw65c85954_5ca0_4df2_9e22_ff2aa3fbe3f1)
40. mw1c5a5ff7_5130_490f_a740_6a744ccf8a94: sgp130 [serum] <=> sgp130 [gut]
   modifiers: sgp130 [serum], sgp130 [gut]
   rate = mwc67e1333_079a_4bea_9b4f_0a1b15ddd7bb * mwbbbce920_e8dd_4320_9386_fc94bfb2fc99 - mwce10678d_8197_408c_ad47_1daec8104cd8 * mwd65b5b39_dc1b_4e77_a999_67277a880e5e
41. mw7b56053c_7256_4703_a8c3_4fd46b2c23d0: sgp130 [serum] <=> sgp130 [liver]
   modifiers: sgp130 [serum], sgp130 [liver]
   rate = mwc67e1333_079a_4bea_9b4f_0a1b15ddd7bb * mwbbbce920_e8dd_4320_9386_fc94bfb2fc99 - mwce10678d_8197_408c_ad47_1daec8104cd8 * mw147d30ec_478e_4090_b496_128a131d29eb
42. mw8be158f1_ea81_45bf_80d4_6e31cd83fe6c: sgp130 [gut] + sR_IL6 [gut] <=> sR_IL6_sgp130 [gut]
   modifiers: sR_IL6_sgp130 [gut], sR_IL6 [gut], sgp130 [gut]
   rate = mwe9501423_9fb4_494b_b5b6_288f3fcb17b5 * function_33(kgp130Off, kgp130On, mw6335d5d7_c7b0_4bc0_b883_f7ee4915c2c3, mw7becb5fe_8da8_4285_a821_0d77ad811b62, mwd65b5b39_dc1b_4e77_a999_67277a880e5e, mwe9501423_9fb4_494b_b5b6_288f3fcb17b5)
43. mwd77df15b_fed7_41a8_a3d6_b0f6c590c5f6: sR_IL6 [liver] + sgp130 [liver] <=> sR_IL6_sgp130 [liver]
   modifiers: sgp130 [liver], sR_IL6 [liver], sR_IL6_sgp130 [liver]
   rate = mw88ca8d9a_f5cf_41bf_9d9d_fc48f6e1a19e * function_34(kgp130Off, kgp130On, mw147d30ec_478e_4090_b496_128a131d29eb, mw4638f126_8cb8_4021_ab41_6ae195743ba0, mw88ca8d9a_f5cf_41bf_9d9d_fc48f6e1a19e, mwab41493c_6349_45f1_a226_3030cfed0e06)
44. mw01babcdf_0f03_46b0_81b1_201cc846e361: sR_IL6_sgp130 [serum] <=> sR_IL6_sgp130 [gut]
   modifiers: sR_IL6_sgp130 [serum], sR_IL6_sgp130 [gut]
   rate = mwc67e1333_079a_4bea_9b4f_0a1b15ddd7bb * mw810ff751_fa4e_4143_bd50_169b3e325e1e - mwce10678d_8197_408c_ad47_1daec8104cd8 * mw6335d5d7_c7b0_4bc0_b883_f7ee4915c2c3
45. mwae5dbb44_7de5_46ab_8c20_ac4f8956b0f0: sR_IL6_sgp130 [serum] <=> sR_IL6_sgp130 [liver]
   modifiers: sR_IL6_sgp130 [serum], sR_IL6_sgp130 [liver]
   rate = mwc67e1333_079a_4bea_9b4f_0a1b15ddd7bb * mw810ff751_fa4e_4143_bd50_169b3e325e1e - mwce10678d_8197_408c_ad47_1daec8104cd8 * mwab41493c_6349_45f1_a226_3030cfed0e06
46. mw432fde6e_59ab_47f0_9fb1_086433a602e3: (nothing) => sR [serum]
   rate = mw53ffe9e6_beef_45c4_90a5_a79197ed506e * function_35(mw53ffe9e6_beef_45c4_90a5_a79197ed506e, mwc4c58db7_5535_4590_aaa5_bbc8ed53cdab)
47. mw41c27823_d7ee_4554_9eac_3d5beec8e854: sR [serum] => (nothing)
   modifier: sR [serum]
   rate = mw53ffe9e6_beef_45c4_90a5_a79197ed506e * function_36(mw30ae63db_6cd3_4b6f_93ad_3350cd360bcc, mw53ffe9e6_beef_45c4_90a5_a79197ed506e, mw88a75379_f9a1_4acc_baeb_94c32bb736a5)
48. mw50c6744c_e883_4612_8663_e38750cbad1b: (nothing) => sgp130 [serum]
   rate = mw53ffe9e6_beef_45c4_90a5_a79197ed506e * function_37(mw1f41474c_c399_4a60_a53a_9926dd092e8d, mw53ffe9e6_beef_45c4_90a5_a79197ed506e)
49. mwb6a99eb5_ea4c_4733_98dd_1daf5ec6b0db: sgp130 [serum] => (nothing)
   modifier: sgp130 [serum]
   rate = mw53ffe9e6_beef_45c4_90a5_a79197ed506e * function_38(mw53ffe9e6_beef_45c4_90a5_a79197ed506e, mwbbbce920_e8dd_4320_9386_fc94bfb2fc99, mwbcb5a310_9b67_405e_89ec_43d25e8cc93d)
50. mw1ce0c484_681f_4d85_8ffe_392d0c100cfa: (nothing) => IL6 [gut]
   rate = mwe9501423_9fb4_494b_b5b6_288f3fcb17b5 * function_39(mwa8d72918_f6c2_4d81_bf3b_fc2b464d5e69, mwe9501423_9fb4_494b_b5b6_288f3fcb17b5)
51. mwf913ea0b_785a_4701_ac91_b18ab5dd5a89: IL6 [gut] => (nothing)
   modifier: IL6 [gut]
   rate = mwe9501423_9fb4_494b_b5b6_288f3fcb17b5 * function_40(mw06241335_b5f2_47ed_bdcc_ef77b68a2b98, mw2c9b0499_3325_4394_8af3_bbf653a944a0, mwe9501423_9fb4_494b_b5b6_288f3fcb17b5)
52. mw71d90b81_8211_4039_8807_12a7fe03206c: CRP [serum] => sR [serum] + CRP [serum]
   modifier: CRP [serum]
   rate = mw53ffe9e6_beef_45c4_90a5_a79197ed506e * function_41(mw114aa90f_5f5b_4fe8_9406_361c8489b6a1, mw53ffe9e6_beef_45c4_90a5_a79197ed506e, mw5832a2dc_ee18_44df_aa59_ccb21cb74df2)
53. mwdf4ba845_7271_4ada_b43f_fdac83df3b5c: sgpFc [serum] <=> sgpFc [peripheral]
   modifiers: sgpFc [serum], sgpFc [peripheral]
   rate = mwf67caf9d_2f4b_4986_abf2_e6090bbb72ce * mwf345ed7a_0622_403c_b816_c8749a2c9ded - mw4aea26f6_8860_414c_97f5_40d325196f2e * mwbc2f5464_81e5_43fd_8b39_f5a2756af72f
54. mwc32a28fa_525c_44af_8d2c_e728c21eb90a: sgpFc [serum] + sR_IL6 [serum] <=> sR_IL6_sgpFc [serum]
   modifiers: sR_IL6 [serum], sR_IL6_sgpFc [serum], sgpFc [serum]
   rate = mw53ffe9e6_beef_45c4_90a5_a79197ed506e * function_42(kgp130Off, kgp130On, mw03db56ac_8dc6_4931_ae82_fef706d2ee3d, mw53ffe9e6_beef_45c4_90a5_a79197ed506e, mwa2d8dd1c_bb9a_4552_8738_e24671651c1d, mwf345ed7a_0622_403c_b816_c8749a2c9ded)
55. mw14d351b9_623a_48e8_a21c_854411039120: sR_IL6_sgpFc [serum] => (nothing)
   modifier: sR_IL6_sgpFc [serum]
   rate = mw53ffe9e6_beef_45c4_90a5_a79197ed506e * function_43(mw53ffe9e6_beef_45c4_90a5_a79197ed506e, mwa2d8dd1c_bb9a_4552_8738_e24671651c1d, mwbd1d5bc3_d4b9_4aec_9b86_6f776da20a30)
56. mwba7f4605_8571_439b_b3ab_eb0b43808db8: sgpFc [serum] => (nothing)
   modifier: sgpFc [serum]
   rate = mw53ffe9e6_beef_45c4_90a5_a79197ed506e * function_44(mw53ffe9e6_beef_45c4_90a5_a79197ed506e, mwbd1d5bc3_d4b9_4aec_9b86_6f776da20a30, mwf345ed7a_0622_403c_b816_c8749a2c9ded)
57. mw5be6711a_526a_4a58_80c6_d353dcabdf87: sR_IL6_sgpFc [gut] => (nothing)
   modifier: sR_IL6_sgpFc [gut]
   rate = mwe9501423_9fb4_494b_b5b6_288f3fcb17b5 * function_45(mw2f3d48e0_c9c4_4a0e_aca3_9241eb573296, mwbd1d5bc3_d4b9_4aec_9b86_6f776da20a30, mwe9501423_9fb4_494b_b5b6_288f3fcb17b5)
58. mw1d3068d7_5679_41ee_9892_984e33012070: sgpFc [gut] + sR_IL6 [gut] <=> sR_IL6_sgpFc [gut]
   modifiers: sR_IL6_sgpFc [gut], sR_IL6 [gut], sgpFc [gut]
   rate = mwe9501423_9fb4_494b_b5b6_288f3fcb17b5 * function_46(kgp130Off, kgp130On, mw2f3d48e0_c9c4_4a0e_aca3_9241eb573296, mw7becb5fe_8da8_4285_a821_0d77ad811b62, mwe9501423_9fb4_494b_b5b6_288f3fcb17b5, mwf7796221_1fea_4274_a93e_c00adbf5778c)
59. mwb341c690_7147_46a1_8577_201598de3bf1: sgpFc [liver] + sR_IL6 [liver] <=> sR_IL6_sgpFc [liver]
   modifiers: sR_IL6_sgpFc [liver], sgpFc [liver], sR_IL6 [liver]
   rate = mw88ca8d9a_f5cf_41bf_9d9d_fc48f6e1a19e * function_47(kgp130Off, kgp130On, mw1d9426a3_e1e9_49e0_ad77_eb6833be398a, mw3667a5e1_02c9_44a0_acb4_b0431faa822d, mw4638f126_8cb8_4021_ab41_6ae195743ba0, mw88ca8d9a_f5cf_41bf_9d9d_fc48f6e1a19e)
60. mw5d9fcd0c_ca08_4444_b509_2ea4777e0025: sR_IL6_sgpFc [liver] => (nothing)
   modifier: sR_IL6_sgpFc [liver]
   rate = mw88ca8d9a_f5cf_41bf_9d9d_fc48f6e1a19e * function_48(mw1d9426a3_e1e9_49e0_ad77_eb6833be398a, mw88ca8d9a_f5cf_41bf_9d9d_fc48f6e1a19e, mwbd1d5bc3_d4b9_4aec_9b86_6f776da20a30)

This is Dwivedi2014 - Crohns IL6 Disease model - sgp130 activity (BioModels BIOMD0000000536).

Organism: Homo sapiens
Publication: PMID 24402116
Annotated as: Reactome REACT_27307.1, DOID:8778, GO:0004915, GO:0007259

Dwivedi2014 - Crohns IL6 Disease model - sgp130 activity
This model is comprised of four models:
[BIOMD0000000534] Healthy Volunteer model
[BIOMD0000000535] Crohn's Disease - IL-6 Antibody
[BIOMD0000000536] Crohn's Disease - sgp130FC
[BIOMD0000000537] Crohn's Disease - IL-6Ra Antibody
Possible avenues for Interleukin-6 (IL-6) inhibition in treating Crohn's disease are compared here. Each model refers to separate ligands. The system simulates differential activity of the ligands on the signalling of IL-6. This affects Signal Transducer and Activator of Transcription 3 (STAT3) activity on the production of biomarker C-Reactive Protein (CRP) expression.
The figure referring to this Crohn's Disease model is 6b.
This model is described in the article:
A multiscale model of interleukin-6-mediated immune regulation in Crohn's disease and its application in drug discovery and development.
Dwivedi G, Fitz L, Hegen M, Martin SW, Harrold J, Heatherington A, Li C.
CPT Pharmacometrics Syst Pharmacol 2014; 3: e89
Abstract:
In this study, we have developed a multiscale systems model of interleukin (IL)-6-mediated immune regulation in Crohn's disease, by integrating intracellular signaling with organ-level dynamics of pharmacological markers underlying the disease. This model was linked to a general pharmacokinetic model for therapeutic monoclonal antibodies and used to comparatively study various biotherapeutic strategies targeting IL-6-mediated signaling in Crohn's disease. Our work illustrates techniques to develop mechanistic models of disease biology to study drug-system interaction. Despite a sparse training data set, predictions of the model were qualitatively validated by clinical biomarker data from a pilot trial with tocilizumab. Model-based analysis suggests that strategies targeting IL-6, IL-6R?, or the IL-6/sIL-6R? complex are less effective at suppressing pharmacological markers of Crohn's than dual targeting the IL-6/sIL-6R? complex in addition to IL-6 or IL-6R?. The potential value of multiscale system pharmacology modeling in drug discovery and development is also discussed.CPT: Pharmacometrics & Systems Pharmacology (2014) 3, e89; doi:10.1038/psp.2013.64; advance online publication 8 January 2014. (part 1 of 2)